A glycan

## Properties
- Composition: (Gal)2 (Glc)3 (Man)1 (*)2

## Classification
- Compounds with biological roles > Carbohydrates > Polysaccharides > Heteropolysaccharides

This glycan is Galactoglucomannan.
KEGG glycan G11599
Also called: (Gal)2 (Glc)3 (Man)1 (*)2

## Comment
- The ratio of Man:Glc:Gal is 3:1:1.

## Cross-references
- GlyTouCan: G06554IG
